A biosynthetic gene cluster
Organism: uncultured bacterium AR_412 (NCBI taxon 1630013)
Biosynthetic class: NRPS, Type I; PKS
Locus: KP830093.1
Annotation: completeness unknown, quality questionable.

Genes, in cluster order
- AKA59427.1 (387 aa, - strand): kynureninase. predicted role: biosynthetic, additional; domain order Aminotran_5
- AKA59428.1 (263 aa, - strand): tryptophan 2,3-dioxygenase
- AKA59429.1 (265 aa, - strand): phenylacetic acid degradation operon negative regulatory protein paaX
- AKA59430.1 (243 aa, + strand): creatinine amidohydrolase
- AKA59431.1 (498 aa, + strand): benzoate-CoA ligase. predicted role: biosynthetic, additional; domain order AMP-binding
- AKA59432.1 (274 aa, + strand): enoyl-CoA hydratase. predicted role: biosynthetic, additional; domain order ECH
- AKA59433.1 (278 aa, + strand): proteasome subunit beta
- AKA59434.1 (531 aa, + strand): FAD-linked oxidase. predicted role: biosynthetic, additional
- AKA59435.1 (562 aa, + strand): acyl-CoA dehydrogenase. predicted role: biosynthetic, additional; domains Acyl-CoA_dh_M, Acyl-CoA_dh_1
- AKA59436.1 (2554 aa, + strand): non-ribosomal peptide synthetase. predicted role: biosynthetic; domain order Condensation_LCL - Condensation_LCL - AMP-binding - PCP - Condensation_LCL - AMP-binding - PCP
- AKA59437.1 (792 aa, + strand): polyketide synthase. predicted role: biosynthetic; domain order PKS_KS(Hybrid-KS) - PKS_AT
- AKA59438.1 (588 aa, + strand): polyketide synthase. predicted role: biosynthetic, additional; domain order cMT - PCP
- AKA59439.1 (115 aa, + strand): thioesterase
- AKA59440.1 (573 aa, + strand): non-ribosomal peptide synthetase. predicted role: biosynthetic; domain order AMP-binding - PCP
- AKA59441.1 (401 aa, + strand): cytochrome P450 hydroxylase. predicted role: biosynthetic, additional; domains p450
- AKA59442.1 (251 aa, + strand): thioesterase. predicted role: biosynthetic, additional; domain order Thioesterase
- AKA59443.1 (276 aa, + strand): hypothetical protein
- AKA59444.1 (196 aa, + strand): hypothetical protein

Assembly line
Modules named Unk have no recorded position, so they may be out of order or listed twice.
Module Unk01 on AKA59436.1 (NRPS type1): adenylation selecting leucine [Structure-based inference; Sequence-based prediction]
Module Unk02 on AKA59436.1 (NRPS type1): adenylation selecting threonine [Structure-based inference; Sequence-based prediction]
Module Unk03 on AKA59440.1 (NRPS type1): adenylation selecting leucine [Structure-based inference; Sequence-based prediction]

References: PMID 25831524

This cluster makes landepoxcin A, landepoxcin B (MIBiG BGC0001202).

Compounds
- landepoxcin A: C17H28N2O5; SMILES CC(C)CC(=O)N[C@H]([C@@H](C)O)C(=O)N[C@@H](CC(C)=C)C(=O)C1CO1; structure evidence: NMR [PMID 25831524]
- landepoxcin B: C18H30N2O5; SMILES CCC(C)CC(=O)N[C@H]([C@@H](C)O)C(=O)N[C@@H](CC(C)=C)C(=O)C1CO1; bioactivity: inhibitor at 6.1 nanomolar, cytotoxic at 2.3 nanomolar; structure evidence: NMR [PMID 25831524]